Curated chemical-gene interactions, Comparative Toxicogenomics Database
Organism: organism not stated

The compound results in decreased activity of protein:
- KIF11 (PMID 21599002)

Compound: Harmine (MeSH D006247)
